A drug group

## Class
  Neuropsychiatric agent
  DG01478  Dopamine antagonist
  DG01474  Dopamine D2-receptor antagonist
  Gastrointestinal agent
  DG01763  Propulsive
  DG01762  Antiemetic
  DG01783  Benzamide type antiemetic

The drug group described above: Alizapride
KEGG drug group DG00058

## Members
  D07102  Alizapride (INN)
  D07563  Alizapride hydrochloride

## Comment
  ATC code: A03FA05
